MVB12B: pathway-derived functional interactions
Reactome functional interaction network. Organism: Homo sapiens.

- MVB12B acts on [activation, catalysis, same complex, shared input] RPS27A, UBA52, UBB, UBC.
- MVB12B acts on [activation] ARL13B, CETN1, CFTR, HBB, HDAC6, HSPA8, IFT88, PARK7, PCNT, PLIN2, PLIN3, PPIA, RNASE1.
- MVB12B is functionally linked, without direction, to [same complex, same reaction, shared input] CHMP2A, CHMP2B, CHMP3, CHMP4A, CHMP4B, CHMP4C, CHMP6, CHMP7, VPS4A.
- MVB12B is functionally linked, without direction, to [same complex, same reaction] CHMP1A.
- MVB12B is functionally linked, without direction, to [same complex, shared input] CHMP5, NEDD4L, PDCD6IP, SNF8, VPS25, VPS36, VPS4B, VTA1.
- MVB12B is functionally linked, without direction, to [same complex] TSG101, VPS28, VPS37A, VPS37B, VPS37C, VPS37D.
- MVB12B is functionally linked, without direction, to [shared input] HGS, STAM, STAM2.